S-Alkyl-thiohydroximate (cpd17451) in ModelSEED biochemistry

formula C4H7N2O3RS, charge 0; SMILES */C(=N/O)SC[C@H]([NH3+])C(=O)[O-]

Synonyms: S-(2-Amino-2-carboxyethyl)-thiohydroximate; S-Thiohydroximoyl-L-cysteine

KEGG C17262

Formed in:
- NADPH + O2 + L-Cysteine + Aldoxime <=> 2 H2O + NADP + S-Alkyl-thiohydroximate (rxn14064, EC 1.14.-.-)
Consumed in:
- H2O + S-Alkyl-thiohydroximate <=> NH3 + Pyruvate + Thiohydroximate (rxn13991, EC 4.4.1.-)